Organisms with evidence: Arabidopsis thaliana, Catharanthus roseus, Chrysosplenium americanum, Eustoma grandiflorum, Flaveria bidentis, Flaveria chlorifolia, Medicago sativa, Petunia x hybrida, Pisum sativum, Pueraria montana, Sesbania rostrata, Vigna radiata
Source: PlantCyc 17.0

Reactions in order (part 3 of 6):
12. UDP-α-D-glucose + quercetin-3-O-β-D-glucoside => quercetin 3,7-O-diglucoside + UDP (EC 2.4.1)
   enzyme: quercetin-3-glucoside 7-O-glucosyltransferase [Allium cepa], encoded by UGT73G1; evidence: PMID 14568073. Note: A flavonol glucosyltransferase was isolated from the epidermis of yellow onions (Allium cepa) recombinantly expressed in Escherichia coli and biochemically characterized with regard to molecular function and catalytic properties. The quercetin-O-glucosyltransferase (UGT73G1) catalyzed the transglucosylation of a wider spectrum of flavonoids but expressing high regiospecificity towards the positions C-3 (C-ring), C-7 (A-ring) and C-4' (B-ring) forming mono- and diglucosides in the process. Within the scope of compounds tested and using quercetin as substrate the monoglucosides quercetin 4'-O-glucoside, quercetin-3-glucoside and quercetin 7-O-glucoside were formed together with the diglucosides quercetin 3,4'-O-diglucoside and quercetin 3,7-O-diglucoside. Quercetin-3-O-glucoside and quercetin 3,4'-O-diglucoside were the main products indicating the involvement of UGT73G1 in the biosynthesis of the predominant flavonol glucosides which occur in onion. The molecular weight of the protein determined by SDS-PAGE was between 52 and 54 kDa but was not further specified. When the recombinant UGT73G1 was incubated with quercetin-3-glucoside the main product was quercetin 3,4'-O-diglucoside and the minor product quercetin 3,7-O-diglucoside indicating that quercetin-3-glucoside is the major intermediate for the biosynthesis of both diglucosides.
   enzyme: quercetin-3-glucoside 7-O-glucosyltransferase [Allium cepa], encoded by UGT73J1; evidence: PMID 14568073. Note: A flavonol glucosyltransferase (UGT73J1) was isolated from the epidermis of yellow onions (Allium cepa) recombinantly expressed in Escherichia coli and biochemically characterized with regard to molecular function and catalytic properties. Within the range of the tested compounds the quercetin-O-glucosyltransferase catalyzed the transglucosylation of only one isoflavone substrate (FRAME:CPD-3141) forming genistin (minor product) and one flavonol substrate, i.e. quercetin-3-glucoside forming the diglucoside quercetin 3,7-O-diglucoside (major product) in the process. This underlines the high regiospecificity towards the C-7 (A-ring) position of the flavone/isoflavone molecules of the quercetin-7-O-glucosyltransferase. The main flavonol glucosides in onion are quercetin glucosides glucosylated in position 3 and 4' but other minor components glucosylated at C-7 (A-ring) also exist indicating the involvement of UGT73J1 in the formation of onion flavonol glucosides.
   enzyme: flavonol 7-O-glucosyltransferase [Arabidopsis thaliana], encoded by UGT73B2 (AT4G34135); evidence: PMID 14697269. Note: The cDNA encoding a flavonol 3-O-glucosyltransferase (AtGT-1) was isolated from Arabidopsis thaliana. Its molecular function of attaching glucose to the 3-O-position of the C-ring was confirmed as recombinant protein expressed in E. coli. However, although the enzyme preferred to glucosylate the 3-O-position of flavonols such as kaempferol, quercetin and isorhamnetin, flavonoids missing the 3-hydroxyl group such as the flavanones eriodictyol and naringenin or the flavones luteolin and apigenin were glucosylated with high efficiency at the 7-O-position of the A-ring. In contrary to the reported substrate specificity of this enzyme another author reported the characterization of an enzyme encoded by the same locus (At4g34135) that has been specific for the 7-O-position (A-ring) of flavonols, flavanones and flavones but also had a lower affinity to glucosylate the 3-O-position (C-ring) of kaempferol and quercetin, eventually also forming the flavonol 3,5-diglucosides. The reversed position preference of the two reported enzymes originating from the same locus remains to be validated but may reflect the low substrate specificity of that glucosyltransferase (UGT73B2). Additional information: The Arabidopsis locus At4g34135 consists of two splice variants (At4g34135.1 and At4g34135.2)
   follows step 2
13. UDP-α-D-glucose + quercetin 3-O-rhamnoside => quercetin 3-O-rhamnoside-7-O-glucoside + UDP (EC 2.4.1)
   enzyme: flavonol-3-O-glycoside-7-O-glucosyltransferase [Arabidopsis thaliana], encoded by UGT73C6 (AT2G36790); evidence: PMID 12900416. Note: Using a functional genomics approach to identify candidate genes in mutant lines of Arabidopsis lacking the commonly found flavonol-3-O-rhamnoside-7-O-rhamnosides, the cDNA encoding UDP-glucose:flavonol-3-O-glycoside-7-O-glucosyltransferase (UGT73C6) was isolated from Arabidopsis thaliana. Its molecular function of attaching a glucosyl residue to the 7-O-position of the flavonols kaempferol, quercetin and their 3-O-glycoside derivatives was confirmed by expressing and characterizing the recombinant protein in E. coli. UGT73C6 expressed a 10 time higher specific activity towards kaempferol/quercetin 3-O-rhamnoside in comparison to the corresponding aglycones. The glycosylation pattern obtained from UGT78D1 mutants and the preference of the 7-O-glucosyltransferase (UGT73C6) for glycosides indicates that the 7-O-glucosylation is the second step in forming the predominant flavonol diglycosides (flavonol 3-O-rhamnoside-7-O-rhamnoside, flavonol 3-O-rhamnoside-7-O-glucoside) present in Arabidopsis.
   follows step 10
14. UDP-α-D-glucose + quercetin-3-O-β-D-glucoside => quercetin 3,5-O-diglucoside + UDP (EC 2.4.1)
   no enzyme is linked to this step in the database
   follows step 2
15. S-adenosyl-L-methionine + quercetin => H+ + isorhamnetin + S-adenosyl-L-homocysteine (EC 2.1.1.42)
   enzyme: quercetin 3'-O-methyltransferase [Mesembryanthemum crystallinum], encoded by G-27147; activated by Co2+, Mg2+, Zn2+, Ca2+; inhibited by Cu2+; evidence: PMID 12941960, 18342334. Note: The cDNA encoding for a cation (Mg2+) dependent phenylpropanoid and flavonoid O-methyltransferase (PFOMT) was identified by screening a cDNA library generated from irradiated leaves of Mesembryanthemum crystallinum using the caffeoyl-CoA OMT (CCoAOMT) from Stellaria longipes as probe. The gene was recombinant expressed in E. coli, partially purified and catalytic properties of the enzyme determined. Both partially purified native PFOMT and partially purified heterologous PFOMT were functional characterized and confirmed the promiscuous nature of the enzyme(s) with regard to substrate specificity which distinguishes PFOMT from the other members of the more substrate specific class I OMT's. It could be demonstrated that the recombinant PFOMT catalyzed single as well as dual O-methylation(s) with alternating regio-specificity in dependence on the substrates. However, PFOMT catalyzed O-methylation was restricted to the meta-position of aromatic vicinal dihydroxy groups. PFOMT catalyzed the single O-methylation of the flavonoid quercetin to yield isorhamnetin as well as the phenylpropanoids trans-caffeate, 1-O-caffeoyl-β-D-glucose and caffeoyl-CoA to form ferulate, 1-O-feruloyl-β-D-glucose and feruloyl-CoA, respectively. Especially the O-methylation of 1-O-caffeoyl-β-D-glucose is very unique and had not yet been reported. Furthermore, PFOMT catalyzed dual sequential O-methylations of the flavonoids quercetagetin, myricetin and gossypetin generating quercetagetin 3',6-dimethyl ether, syringetin and gossypetin 3',8-dimethyl ether via corresponding monomethylated intermediates which is also a unique feature of the PFOMT compared to other class I OMT's. The PFOMT has been suggested to form a subclade within the class I OMT's based on its broad substrate acceptance and phylogenetic analysis. Using site-directed mutagenesis, in silico docking experiments and crystalized PFOMT the reason behind the broad substrate range catalyzed by the dimeric PFOMT was found to lay in the structure of the N-terminus and a variable loop near the C-terminus. Only small changes in these two regions transformed the broad substrate specificity of the PFOMT into the narrow substrate specificity of a CCoAOMT.
   enzyme: quercetin 3'-O-methyltransferase [Oryza sativa], encoded by ROMT-9 (Os08g0157500); evidence: PMID 8651913, 16412485, 26082402, 17943312. Note: The ROMT-9 gene of rice was the second rice O-methyltransferase (OMT)-encoding gene to be characterized, after the NOMT gene, which encodes EC 2.1.1.232, naringenin 7-O-methyltransferase and participates in sakuranetin biosynthesis. The ROMT-9 gene was one of 19 genes containing a class 2 OMT domain found in the rice genome. It has the same binding site as EC 2.1.1.68, caffeate O-methyltransferase from Medicago sativa except for one amino-acid difference, an L-valine instead of an L-isoleucine. The gene was expressed in root, stem and leaf tissue. The gene was amplified from cDNA with a His6 tag and expressed in Escherichia coli, and the recombinant protein was purified to near homogeneity. Incubation of the purified protein with several substrates showed that it methylated 3'-hydroxylated flavonoids, including the flavanols (-)-catechin, myricetin and (+)-taxifolin, the flavanone (2S)-eriodictyol, and the flavones quercetin and luteolin, but not on flavonoids that lacked a 3'-OH group. Analysis of the products confirmed that they were methylated on the 3'-OH group. Kinetic analysis determined that the enzyme prefers flavonol or flavone to flavanone substrates. The enzyme was also unable to act on tamarixetin, (a quercetin derivative with a 4' methoxy group), but could act on rhamnetin (a quercetin derivative with a 7-methoxy group). In that study it was reported that the enzyme could transfer only one methyl group to myricetin (which also contains a 5'-OH group) and could not produce further methylation in other positions ad thus the enzyme was defined as a flavonoid 3'-O-methyltransferase. A subsequent study determined that ROMT-9 participates in tricin biosynthesis in rice. A rice T-DNA insertion mutant for ROMT-9 showed 46% reduction in tricin accumulation compared with the wild-type, while luteolin and selgin were increased by 6 and 9.5 times, respectively. Interestingly, incubation of the purified methyltransferase with selgin resulted in its conversion to tricin, suggesting that ROMT-9 also has 5'-hydroxylase activity, contradictory to the previous report. However, it is possible that other methyltransferases are responsible for the 5'-hydroxylation reaction, as both ROMT-15 and -ROMT-17were reported to hydroxylate myricetin and tricetin on both the 3' and the 5' hydroxyl groups. EC 2.1.1.267, flavonoid 3′,5′-methyltransferase
   enzyme: quercetin 3'-O-methyltransferase [Oryza sativa], encoded by ROMT-15; evidence: PMID 16412485, 17943312. Note: The ROMT-15 gene was one of 19 genes an O-methyltransferase (OMT) domain found in the rice genome. It was one of only two class I OMTs, which resemble EC 2.1.1.104, caffeoyl-CoA O-methyltransferase. Real-time PCR showed that the gene was expressed in stem and roots more than in other tissues. The gene was later cloned with as a glutathione S-transferase (GST) tag and expressed in Escherichia coli, and the recombinant protein was purified. Assays with potential substrates showed that the enzyme was active with both trans-caffeoyl-CoA and flavonoids. had the highest activity with 7,8-dihydroxyflavone, followed by myricetin, trans-caffeoyl-CoA, luteolin, tricetin, and 5-hydroxyferulate. The enzyme could not utilize the flavanones (2S)-naringenin, (+)-taxifolin and (2S)-eriodictyol, the flavone apigenin, and the flavonol kaempferol, suggesting that 2,3-double bond and hydroxyl groups at positions 3' and 4' are both required for catalytic activity. When acting on most flavonoids, the enzyme catalyzed a 3'-hydroxylation. However, after acting on tricetin and on myricetin, forming selgin and laricitrin, respectively, the enzyme catalyzed the 5'-hydroxylation of the prduct, forming tricin and syringetin, respectively. This activity is known as EC 2.1.1.175, tricin synthase. Unlike the wheat enzyme EC 2.1.1.169, tricetin 3′,4′,5′-O-trimethyltransferase, the enzyme did not catalyze a third hydroxylation reaction on tricin. The activity of the enzyme is metal-dependent, and Mg2+ is the best cation for catalytic activity, followed by Co2+ and Mn2+.
   enzyme: quercetin 3'-O-methyltransferase [Chrysosplenium americanum], encoded by OMT2; evidence: PMID 9514654. Note: The cDNA encoding a 3'-O-methyltransferase (OMT1) which was able to methylate both flavonoids and phenylpropanoids has been identified through screening a cDNA library generated from shoot tips of Chrysosplenium americanum. The cDNA was heterologously expressed in Escherichia coli and partially purified. Biochemical analysis of the 3'-O-methyltransferase showed the capability of OMT2 to methylate phenylpropanoids such as 5-hydroxyferulate (100% relative activity) and trans-caffeate (41.5%) to yield sinapate and ferulate, respectively. In addition, the flavonol quercetin (26.1%) was O-methylated to isorhamnetin. Finally, providing the flavone luteolin (30.8%) as substrate resulted in the formation of chrysoeriol. OMT2 was very similar to another methyltransferase (OMT1) isolated from Chrysosplenium americanum. The two 3'-O-methyltransferases differed in only 3 amino acid residues. However, the catalytic properties of the two OMT's were rather different with OMT1 being twice as efficient with flavonols as OMT2 which indicates a possible interaction of one or more of those amino acids with the catalytic domain hence modifying the overall reaction rate. Although OMT2 catalyzed phenylpropanoids to a higher degree than OMT1 the Km and turnover values indicate a preference for flavonoids over phenylpropanoids.
   enzyme: quercetin O-methyltransferase [Arabidopsis thaliana], encoded by AT4G26220; evidence: PMID 23416302, 23644174. Note: The CCoAOMT7 (AT4G26220) gene of Arabidopsis thaliana col belongs to a group of Mg2+-dependent low molecular weight (23–27 kDa) methyltransferases with a preference for caffeoyl coenzyme A esters known as CCoAOMTs. The gene was cloned and functionally expressed in Escherichia coli, and the recombinant protein was purified to homogeneity. The purified protein was able to methylate trans-caffeoyl-CoA as expected, but was much more active with luteolin (3-fold) and quercetin (2-fold). The enzyme was also active with the flavanone (2S)-eriodictyol (at half the activity with trans-caffeoyl-CoA). Rather unusally, the enzyme could methylate this substrate at either the 3' or 4' positions,forming homoeriodictyol and (2S)-hesperetin, respectively. The was used as part of an engineered pathway for the production of scopoletin. The recombinant E. coli strain was able to produce 6.6 mg/L scopoletin in 60 h when 1 mM trans-caffeate was fed, indicating that the enzyme is functional in vivo and can utilize the Escherichia coli endogenous S-adenosyl-L-methionine as the methyl donor.
   enzyme: quercetin 3'-O-methyltransferase [Arabidopsis thaliana], encoded by AT4G26220; evidence: PMID 23416302, 23644174. Note: The CCoAOMT7 (AT4G26220) gene of Arabidopsis thaliana col belongs to a group of Mg2+-dependent low molecular weight (23–27 kDa) methyltransferases with a preference for caffeoyl coenzyme A esters known as CCoAOMTs. The gene was cloned and functionally expressed in Escherichia coli, and the recombinant protein was purified to homogeneity. The purified protein was able to methylate trans-caffeoyl-CoA as expected, but was much more active with luteolin (3-fold) and quercetin (2-fold). The enzyme was also active with the flavanone (2S)-eriodictyol (at half the activity with trans-caffeoyl-CoA). Rather unusally, the enzyme could methylate this substrate at either the 3' or 4' positions,forming homoeriodictyol and (2S)-hesperetin, respectively. The was used as part of an engineered pathway for the production of scopoletin. The recombinant E. coli strain was able to produce 6.6 mg/L scopoletin in 60 h when 1 mM trans-caffeate was fed, indicating that the enzyme is functional in vivo and can utilize the Escherichia coli endogenous S-adenosyl-L-methionine as the methyl donor.
   enzyme: quercetin 3'-O-methyltransferase [Solanum habrochaites], encoded by MOMT1; evidence: PMID 21343428. Note: Utilizing a bioinformatics approach by screening a trichome EST library from secreting and storage glands of Solanum habrochaites a flavonol 3'/5'-methyltransferase (MOMT1) was identified and biochemically characterized. The cDNA encoding the flavonol 3'/5'-methyltransferase was expressed in Escherichia coli, purified to near homogeneity and its catalytic data obtained in assays with a collection of non-methylated and partially methylated flavonols. MOMT1 was able to methylate the 3'-position of myricetin to form laricitrin and further methylate the 5'-position of laricitrin yielding syringetin. In addition MOMT1 from Solanum habrochaites catalyzed the 3'-position of quercetin forming isorhamnetin, 3-O-methylquercetin to generate 3,3'-dimethylquercetin and rhamnetin yielding 7,3'-dimethylquercetin. However, MOMT1 did not methylate kaempferol or derivatives thereof confirming the classification as 3'/5'-methyltransferase. The flavonol 3'/5'-methyltransferase was active without Mg2+ or Mn2+. MOMT1 was only found in trichomes of Solanum habrochaites and was 3 to 12 fold higher expressed in secreting glands (type 1/4 glands) than in storage glands (type 6 glands).
   enzyme: flavonol 3'-O-methyltransferase [Arabidopsis thaliana], encoded by OMT1 (AT5G54160); inhibited by p-chloromercuribenzoate, Ni2+; evidence: PMID 10700397, 12777055. Note: This enzyme has been shown to act as a 3'-O-methyltransferase on a variety of substrates, based both on in vitro assays and mutant phenotypes. The substrates characterized to date are quercetin [PMID 10700397, 12777055], myricetin, and caffeic acid, 5-OH-ferulic acid, 5-OH-coniferaldehyde, and 5-OH-coniferyl alcohol. Another papers identifies the enzyme as a flavonol 3'-methyltransferase.
   enzyme: quercetin 3'-O-methyltransferase [Chrysosplenium americanum], encoded by OMT1; evidence: PMID 9514654. Note: The cDNA encoding a 3'-O-methyltransferase (OMT1) which was able to methylate both flavonoids and phenylpropanoids has been identified through screening a cDNA library generated from shoot tips of Chrysosplenium americanum. The cDNA was heterologously expressed in Escherichia coli and partially purified. Biochemical analysis of the 3'-O-methyltransferase showed the capability of OMT1 to methylate phenylpropanoids such as 5-hydroxyferulate (100% relative activity) and trans-caffeate (51.9%) to yield sinapate and ferulate, respectively. In addition, the flavonol quercetin (68.7%) was O-methylated to isorhamnetin. Finally, providing the flavone luteolin (90.8%) as substrate resulted in the formation of chrysoeriol. OMT1 was very similar to another methyltransferase (OMT2) isolated from Chrysosplenium americanum. The two 3'-O-methyltransferases differed in only 3 amino acid residues. However, the catalytic properties of the two OMT's were rather different with OMT1 being twice as efficient with flavonols as OMT2 which indicates a possible interaction of one or more of those amino acids with the catalytic domain hence modifying the overall reaction rate.
   enzyme: quercetin 3'-O-methyltransferase [Glycine max], encoded by SOMT-9; evidence: PMID 16777424. Note: The cDNA encoding a flavonol 3;-O-methyltransferase (SOMT-9) was identified screening the TIGR soybean gene index and recombinantly expressed in Escherichia coli. The purified heterologous enzyme position-specifically methylated the 3'-position (B-ring) of quercetin forming isorhamnetin and also accepted luteolin with 98% relative activity yielding chrysoeriol. The O-methyltransferase (OMT) belongs to a new group of OMT's which is between class I and II regarding their molecular weight and prefers and turns over flavonoids more efficiently. The comparison with other OMT's shows that SOMT-9 maintains conserved divalent ion and co-substrate binding sites but has divergent substrate binding sites.
16. S-adenosyl-L-methionine + quercetin => H+ + S-adenosyl-L-homocysteine + 3-O-methylquercetin (EC 2.1.1.76)
   enzyme: quercetin 3-O-methyltransferase [Chrysosplenium americanum], gene not recorded; evidence: PMID 3994393, 3994394. Note: The semi-aquatic herb Chrysosplenium americanum (Saxifragaceae) was used to partially purify and characterize the quercetin 3-O-methyltransferase which catalyzes the first step in the production of polymethylated quercetin glucosides found in this plant. The methyltransferase was shown to exclusively methylate the 3-O-position of ring C of quercetin in a position-specific manner to yield 3-O-methylquercetin. Only rhamnetin which has a 3',4'-hydroxylation pattern (B-ring) with quercetin in common was also methylated at a low rate (30% relative activity) whereas any other flavonol substrates (aglycones or partially methylated) were not accepted at all. Kinetic studies revealed the mechanism by which the enzyme operated as a sequential ordered reaction mechanism with S-adenosyl-L-methionine and S-adenosyl-L-homocysteine as leading reaction partners. The high sensitivity towards S-adenosyl-L-homocysteine as inhibitor of the quercetin 3-O-methyltransferase was interpreted as indication that the early OMT's involved in the pathway may exert regulatory control over the overall polymethylated quercetin glucoside biosynthesis rate.
   enzyme: quercetin 3-O-methyltransferase [Solanum habrochaites], encoded by MOMT3; evidence: PMID 22711283. Note: The genome sequence of Solanum lycopersicum was used to identify a homolog of MOMT1 previously identified and characterized from Solanum habrochaites. The homolog of Solanum lycopersicum, designed as MOMT3 was located on chromosome 6 and had a sequence identity with MOMT1 from Solanum habrochaites of 87%. The sequence of MOMT3 from Solanum lycopersicum in turn was used to identify a homolog in Solanum habrochaites which was designated as MOMT3 and had a sequence similarity of 95% to MOMT3 of Solanum lycopersicum. The cDNA encoding the methyltransferase MOMT3 was expressed in Escherichia coli and shown to methylate myricetin and derivatives thereof with high position-specificity at position 3. Consequently, the first committed step in the polymethylated myricetin biosynthesis (tomato), i.e. the formation of 3-O-methylmyricetin was carried out by MOMT3. With comparable high efficiency 3,3'-dimethylmyricetin was catalyzed from their immediate precursor laricitrin. With low efficiency 3,3',5'-trimethylmyricetin was formed utilizing syringetin. Quercetin and derivatives could also be used and methylated in the 3-position of the A-ring. MOMT3 methylated quercetin with the highest efficiency yielding 3-O-methylquercetin and used the substrate rhamnetin with comparable high efficiency to form 3,7-dimethylquercetin. With only half the turnover efficiency isorhamnetin was methylated to yield3,3'-dimethylquercetin. Kaempferol was a comparatively poor substrate for MOMT3 of Solanum habrochaites to form 3-O-methylkaempferol with only 53% relative activity in comparison to the other non-methylated flavonols myricetin and quercetin. Even with a lower methylation capability kaempferide was used yielding 3,4'-dimethylkaempferol. According to this methylation pattern MOMT3 was classified as 3-methyltransferase. The flavonol 3-methyltransferase was active without Mg2+ or Mn2+. MOMT3 was only found in trichomes of Solanum habrochaites and showed a 4.5 fold higher expression level in secreting glands (type 1/4 glands) than in storage glands (type 6 glands).
   enzyme: quercetin 3-O-methyltransferase [Solanum lycopersicum], encoded by MOMT3; evidence: PMID 22711283. Note: The genome sequence of Solanum lycopersicum was used to identify a homolog of MOMT1 previously identified and characterized from Solanum habrochaites. The homolog of Solanum lycopersicum, designed as MOMT3 was located on chromosome 6 and had a sequence identity with MOMT1 from Solanum habrochaites of 87%. The cDNA encoding the methyltransferase MOMT3 was expressed in Escherichia coli and shown to methylate myricetin and derivatives thereof with high position-specificity at position 3. Consequently, the first committed step in the polymethylated myricetin biosynthesis (tomato), i.e. the formation of 3-O-methylmyricetin was carried out by MOMT3. With comparable high efficiency 3,3'-dimethylmyricetin and 3,3',5'-trimethylmyricetin was catalyzed from their immediate precursors laricitrin and syringetin, respectively. The formation of 3,3',4',5'-tetramethylmyricetin from 3',4',5'-trimethylmyricetin was also catalyzed though with lower turnover efficiency. Quercetin and derivatives could also be used and methylated in the 3-position of the A-ring. MOMT3 methylated quercetin yielding 3-O-methylquercetin and used the substrates isorhamnetin and rhamnetin with comparable high efficiency to form 3,3'-dimethylquercetin and 3,7-dimethylquercetin. Kaempferol was utilized to form 3-O-methylkaempferol with the same catalyztic efficiency as the other non-methylated flavonols myricetin and quercetin. In addition, MOMT3 methylated the 3-position of kaempferide yielding 3,4'-dimethylkaempferol.
   enzyme: quercetin 3-O-methyl transferase [Arabidopsis thaliana], encoded by OMT1 (AT5G54160); evidence: PMID 10700397, 12777055. Note: This enzyme has been shown to act as a 3'-O-methyltransferase on a variety of substrates, based both on in vitro assays and mutant phenotypes. The substrates characterized to date are quercetin [PMID 10700397, 12777055], myricetin, and caffeic acid, 5-OH-ferulic acid, 5-OH-coniferaldehyde, and 5-OH-coniferyl alcohol. Another papers identifies the enzyme as a flavonol 3'-methyltransferase.
   enzyme: Quercetin 3'-O-methyltransferase [Oryza sativa], encoded by LOC_Os08g06100; evidence: PMID 16412485. Note: Plant O-methyltransferases are known to be involved in methylation of plant secondary metabolites, especially phenylpropanoid and flavonoid compounds. An OMT, ROMT-9, was cloned and characterized from rice using a reverse transcriptase polymerase chain reaction (RT-PCR). ROMT-9 was expressed in Escherichia coli and its recombinant protein was purified using affinity chromatography. It was then tested for its ability to transfer the methyl group of S-adenosyl-L-methionine to the flavonoid substrates, eriodictyol, luteolin, quercetin, and taxifolin, all of which have a 3'-hydroxyl functional group. The reaction products were analyzed using TLC, HPLC, HPLC/MS, and NMR spectroscopy. The NMR analysis showed that ROMT-9 transferred the methyl group specifically to the 3-hydroxyl group of quercetin, resulting in the formation of its methoxy derivative. Furthermore, ROMT-9 converted flavonoids containing the 3-hydroxy functional group such as eriodictyol, luteolin, quercetin and taxifolin into the corresponding methoxy derivatives, suggesting that ROMT-9 is an OMT with strict specificity for the 3-hydroxy group of flavonoids.
17. quercetin + 3'-phosphoadenylyl-sulfate => H+ + adenosine 3',5'-bisphosphate + quercetin 3-sulfate (EC 2.8.2.25)
   enzyme: quercetin 3-sulfotransferase [Flaveria chlorifolia], gene not recorded; evidence: PMID 1309801. Note: A flavonol sulfotransferase purified from Flaveria chloraefolia has been shown to transfer the sulfate group from 3'-phosphoadenosine 5'-phosphosulfate to the 3-hydroxyl group of flavonol aglycones.
   enzyme: quercetin 3-sulfotransferase [Arabidopsis thaliana], encoded by AT3G45070; evidence: PMID 7991681, 17095238. Note: A flavonoid 7-sulfotransferase from Arabidopsis thaliana, AtST3a, was cloned and characterized. The recombinant protein exhibited strict specificity for position 7 of flavonoids. However, unlike the flavonoid 7-sulfotransferase from Flaveria bidentis, AtST3a was found to accept a number of flavonols and flavone aglycones, as well as their monosulfate esters as substrates.
   enzyme: quercetin 3-sulfotransferase [Flaveria bidentis], gene not recorded; evidence: PMID 7991681. Note: A cDNA clone, encoding flavonol 3-sulfotransferase (F3-ST), was isolated from Flaveria bidentis (pBFST3) and expressed in Escherichia coli. The purified enzyme exhibited a high affinity for the flavonol aglycones, quercetin, and its 7-methyl derivative, rhamnetin. Addition of either quercetin 3-sulfate or quercetin 3,7,4'-trisulfate reduced F3-ST enzyme activity in cell cultures

Pathway name: superpathway of flavones and derivatives biosynthesis (part 3 of 6)
